D-alanine biosynthesis in Lactiplantibacillus plantarum (strain ATCC BAA-793 / NCIMB 8826 / WCFS1) (Lactobacillus plantarum)

Class: Amino-acid biosynthesis

Sub-pathway: D-alanine from L-alanine
Step 1 of 1: Alanine racemase, gene alr (lp_0523), UniProt O08445, EC 5.1.1.1
  L-alanine = D-alanine [RHEA:20249]
  Cofactors: pyridoxal 5'-phosphate
  Evidence for the pathway: by sequence model
